Organism: Homo sapiens

Regulation collected from pathway and interaction resources:
- HMGA2 (High mobility group protein HMGI-C) activates [this gene product] [HPRD, Lit-BM-17, Wang; PMID 11390395]
- TRIM8 (E3 ubiquitin-protein ligase TRIM8) inhibits [this gene product] [SignaLink3; PMID 20516148]
- Signalling regulators without a cited paper, each activates [this gene product]: IL6, IL6R, IL6ST, JAK1, LMO4 [Wang]
- Signalling regulators without a cited paper, each inhibits [this gene product]: MAX, MYC [Wang]
- STAT3 (Signal transducer and activator of transcription 3) induces transcription of [this gene product] [ExTRI, TRRUST, DoRothEA confidence D; PMID 11071847, 12804609, 14630083, 16368885, 19201870, 19608614, 21519923, 23959540]
- TP53 (Cellular tumor antigen p53) represses transcription of [this gene product] [ExTRI, RegNetwork, TRED, TRRUST, DoRothEA confidence A; PMID 11877452, 24584189]
- hsa-miR-21 targets the mRNA of [this gene product] [miRTarBase; PMID 22316494, 23998932]
- hsa-miR-125b targets the mRNA of [this gene product] [miRTarBase; PMID 23857508]
- hsa-miR-18a-5p targets the mRNA of [this gene product] [miRTarBase; PMID 23322197]
- Binding partners, no direction known: AR [CancerCellMap, Cui2007, HPRD, NetPath, SPIKE, Wang; PMID 11071847]; ATF7IP [HPRD, SPIKE; PMID 15231748]; EP300 [HPRD, Wang; PMID 14691252]; ESR1 [DIP, HPRD; PMID 11117529]; ESR2 [DIP, HPRD; PMID 11117529]; GEMIN4 [HINT, HPRD, InnateDB; PMID 12869526]; GFI1 [HPRD, Lit-BM-17, SPIKE; PMID 11060035, 16713569]; GLUL [SPIKE; PMID 20936779]; HDAC1 [HPRD, SPIKE; PMID 14691252, 16189514]; MBD1 [Lit-BM-17, SPIKE; PMID 17066076]; PGR [DIP, HPRD; PMID 11117529]; PRPF40A [HPRD, SPIKE; PMID 15231748, 16713569]; RELA [BioGRID, HINT, HPRD, InnateDB, Lit-BM-17, NetPath, SPIKE, Wang; PMID 22649547, 15140884, 20547752, 16189514]; SATB1 [HINT, Lit-BM-17; PMID 18408014, 20351170]; SKIL [HPRD, SPIKE; PMID 15231748]; SREBF2 [SPIKE; PMID 20936779]; SUMO1 [HINT, LMPID, Lit-BM-17; PMID 15569683, 16524884, 19217413, 35044719]; SUMO2 [HINT, Lit-BM-17; PMID 16524884, 19217413]; TRIM27 [HINT, Lit-BM-17; PMID 15907835, 31747314]; UBE2I [Lit-BM-17, SPIKE; PMID 20936779, 21988832]; ZFHX3 [HPRD, Lit-BM-17, SPIKE; PMID 14715251, 16251211]

Intercellular roles and location: intracellular
SIGNOR pathways: IL6 Signaling
NetPath pathways: Androgen receptor (AR); Epidermal growth factor receptor (EGFR); Interleukin-11 (IL-11); Interleukin-6 (IL-6); Oncostatin-M (OSM); Prolactin; Tumor necrosis factor (TNF) alpha
SignaLink pathways: JAK/STAT; TGF

Target: PIAS3
Identifier: Q9Y6X2
Protein name: E3 SUMO-protein ligase PIAS3